PPP1R15B
Organism: Homo sapiens
Identifier: Q5SWA1
Protein name: Protein phosphatase 1 regulatory subunit 15B

Regulation collected from pathway and interaction resources:
1. AR (Androgen receptor) regulates transcription of PPP1R15B [HTRIdb; PMID 20610535]
2. NFE2L2 (Nuclear factor erythroid 2-related factor 2) induces transcription of PPP1R15B [ExTRI, NTNU.Curated; PMID 18769717]
3. hsa-miR-98 targets the mRNA of PPP1R15B [miRTarBase; PMID 31615341]
4. Binding partners, no direction known: PPP1CA [HINT, HPRD, IntAct, Lit-BM-17, SPIKE; PMID 21382349, 22321011, 28330616, 15231748]; PPP1CC [HINT, IntAct, Lit-BM-17; PMID 21382349, 23080069, 26307080, 28330616, 33961781]

Intercellular roles and location: intracellular